MPO: innate immunity interactions
Curated in InnateDB. Organism: Homo sapiens.

MYB physically associates with MPO promoter (physical association). chromatin immunoprecipitation assay, monocyte, histiocytic lymphoma cell, PMID 24121275
SFTPA1 physically associates with MPO (physical association). pull down, mature neutrophil, peripheral blood, PMID 21204009
SFTPD physically associates with MPO (physical association). pull down, mature neutrophil, peripheral blood, PMID 21204009